MNXR123710: 4,4-dimethylzymosterol 4-hydroxylase

Reaction: 4,4-dimethyl-5alpha-cholesta-8,24-dien-3beta-ol + 2 a reduced b-type cytochrome + O2 = 2 an oxidized b-type cytochrome + 4alpha-hydroxymethyl-4beta-methylzymosterol + H2O
Not balanced or not checked.
Compounds:
- 4,4-dimethyl-5alpha-cholesta-8,24-dien-3beta-ol (MNXM37116; chebi:18364), C29H48O, charge 0, SMILES CC(C)=CCC[C@@H](C)[C@H]1CC[C@H]2C3=C(CC[C@]12C)[C@@]1(C)CC[C@H](O)C(C)(C)[C@@H]1CC3
- a reduced b-type cytochrome (MNXM726611; metacycM:Cytochromes-B-Reduced), C34H30FeN4O4*, charge -2, SMILES [*][Fe-2]123N4C5=CC6=[N+]1C(=CC1=C(C=C)C(C)=C(C=C7C(C)=C(CCC(=O)[O-])C(=[N+]72)C=C4C(CCC(=O)[O-])=C5C)N13)C(C)=C6C=C
- O2 (MNXM735438; chebi:15379), O2, charge 0, SMILES O=O
- an oxidized b-type cytochrome (MNXM726594; metacycM:Cytochromes-B-Oxidized), C34H30FeN4O4*, charge -1, SMILES [*][Fe-]123N4C5=CC6=[N+]1C(=CC1=C(C=C)C(C)=C(C=C7C(C)=C(CCC(=O)[O-])C(=[N+]72)C=C4C(CCC(=O)[O-])=C5C)N13)C(C)=C6C=C
- 4alpha-hydroxymethyl-4beta-methylzymosterol (MNXM738830; chebi:87289), C29H48O2, charge 0, SMILES CC(C)=CCC[C@@H](C)[C@H]1CC[C@H]2C3=C(CC[C@]12C)[C@@]1(C)CC[C@H](O)[C@@](C)(CO)[C@@H]1CC3
- H2O (WATER; mnx:WATER), H2O, charge 0, SMILES [H]O[H]

The same reaction in each source database:
- MetaCyc RXN66-310 (4,4-dimethylzymosterol 4-hydroxylase): 14-demethyllanosterol + 2 a ferrocytochrome b5 + dioxygen + 2 H+ => 4alpha-hydroxymethyl-4beta-methyl-5alpha-cholesta-8,24-dien-3beta-ol + 2 a ferricytochrome b5 + H2O
